AKIRIN1: pathway-derived functional interactions
Reactome functional interaction network. Organism: Homo sapiens.

- AKIRIN1 is acted on by [expression control] EP300.